Pathway figure: Herb-based multicomponent carrier-free hydrogel with antipyretic and anti-inflammatory dual effects by regulating MAPK and NFKB signaling pathway
Paper: Herb-based multicomponent carrier-free hydrogel with antipyretic and anti-inflammatory dual effects by regulating MAPK and NF-κB signaling pathway. Penglong Wang, et al. Mater Today Bio. 2025 Dec;35(NA). PMC12538044, F1

Caption: Supramolecular drug originated from classic Chinese medicine formula Ma-Xing-Shi-Gan decoction with improved antipyretic and anti-inflammatory effects by blocking MAPK and NF-κB signal pathway
